Pathway: tricarboxylic acid cycle
Organism: Brucella suis (strain ATCC 23445 / NCTC 10510)

Class: Carbohydrate metabolism

Sub-pathway: succinate from succinyl-CoA (ligase route)
Step 1 of 1: Succinate--CoA ligase [ADP-forming] subunit beta, gene sucC (BSUIS_A1766), UniProt B0CIT0, EC 6.2.1.5
  succinyl-CoA + ADP + phosphate => succinate + ATP + CoA [RHEA:17661]
  succinyl-CoA + GDP + phosphate => GTP + succinate + CoA [RHEA:22120]
  Cofactors: Mg(2+)
  Function: Succinyl-CoA synthetase functions in the citric acid cycle (TCA), coupling the hydrolysis of succinyl-CoA to the synthesis of either ATP or GTP and thus represents the only step of substrate-level phosphorylation in the TCA. The beta subunit provides nucleotide specificity of the enzyme and binds the substrate succinate, while the binding sites for coenzyme A and phosphate are found in the alpha subunit.
  Evidence for the pathway: by sequence model
